Reaction: alpha-D-glucose 6-phosphate (MNXM1105855) + keto-D-fructose (MNXM1363863) = Palatinose 6'-phosphate (MNXM168823) + H2O (WATER)
Not balanced or not checked.

The same reaction in each source database:
- SABIO-RK: H2O + Palatinose 6'-phosphate = alpha-D-Glucose 6-phosphate + D-Fructose

Names: maltose-6'-phosphate glucosidase
EC numbers: 3.2.1.122 (maltose-6'-phosphate glucosidase)
Source identifiers: SABIO-RK 13161
MetaNetX MNXR131801
